L-lyxose aldose-ketose-isomerase
KEGG reaction R01906

Equation
L-Xylulose <=> L-Lyxose

Compounds
L-Xylulose (C00312, C5H10O5)
L-Lyxose (C01508, C5H10O5)

Substrate-product pairs
L-Xylulose / L-Lyxose (RC00516)

Pathways
Pentose and glucuronate interconversions (map00040)

Enzymes
(EC 5.3.1.-)

Orthologs
L-rhamnose isomerase / sugar isomerase (rhaA, K01820)

Cross-references
RHEA: 28061
